RHEA:16125: hexokinase

Enzyme classification: EC 2.7.1.1, hexokinase; EC 2.7.1.4, fructokinase
Equation: D-fructose + ATP = D-fructose 6-phosphate + ADP + H(+)
Participants:
- D-fructose [D-fructofuranose]: CHEBI:37721; formula C6H12O6, charge 0; SMILES OC[C@H]1OC(O)(CO)[C@@H](O)[C@@H]1O
- ATP [ATP(4−)]: CHEBI:30616; formula C10H12N5O13P3, charge -4; SMILES Nc1ncnc2c1ncn2[C@@H]1O[C@H](COP(=O)([O-])OP(=O)([O-])OP(=O)([O-])[O-])[C@@H](O)[C@H]1O
- D-fructose 6-phosphate [D-fructofuranose 6-phosphate(2−)]: CHEBI:61527; formula C6H11O9P, charge -2; SMILES O=P([O-])([O-])OC[C@H]1OC(O)(CO)[C@@H](O)[C@@H]1O
- ADP [ADP(3−)]: CHEBI:456216; formula C10H12N5O10P2, charge -3; SMILES Nc1ncnc2c1ncn2[C@@H]1O[C@H](COP(=O)([O-])OP(=O)([O-])[O-])[C@@H](O)[C@H]1O
- H(+) [hydron]: CHEBI:15378; formula H, charge 1; SMILES [H+]
Reaction SMILES (left to right): OC[C@H]1OC(O)(CO)[C@@H](O)[C@@H]1O.NC1=NC=NC2=C1N=CN2[C@@H]1O[C@H](COP(=O)([O-])OP(=O)([O-])OP(=O)([O-])[O-])[C@@H](O)[C@H]1O>>O=P([O-])([O-])OC[C@H]1OC(O)(CO)[C@@H](O)[C@@H]1O.NC1=NC=NC2=C1N=CN2[C@@H]1O[C@H](COP(=O)([O-])OP(=O)([O-])[O-])[C@@H](O)[C@H]1O.[H+]
Status: approved, chemically balanced.
Gene Ontology function: GO:0008865 fructokinase activity
Cross-references: EcoCyc FRUCTOKINASE-RXN; MetaCyc FRUCTOKINASE-RXN; KEGG R00760
Specific form of: a D-hexose + ATP = a D-hexose 6-phosphate + ADP + H(+) (RHEA:22740)

Enzymes curated in Swiss-Prot (84 proteins, 44 organisms):
- Arabidopsis thaliana (Mouse-ear cress): At4g10260, Probable fructokinase-5 (O82616); HXK2, Hexokinase-2 (P93834; curator inference; PMID:9014361); HXK1, Hexokinase-1 (Q42525; physiological direction left-to-right; experimental; PMID:7610198); At3g20040, Hexokinase-4 (Q56XE8; by similarity); At1g66430, Probable fructokinase-6, chloroplastic (Q9C524); At5g51830, Probable fructokinase-7 (Q9FLH8); At1g47840, Hexokinase-like 1 protein (Q9FZG4; by similarity); At1g06030, Probable fructokinase-2 (Q9LNE3); At1g06020, Probable fructokinase-3 (Q9LNE4); HXK3, Hexokinase-3 (Q9LPS1; by similarity); At3g59480, Probable fructokinase-4 (Q9M1B9); At2g31390, Probable fructokinase-1 (Q9SID0); At1g50390, Putative fructokinase-8 (Q9SX54); At4g37840, Probable hexokinase-like 2 protein (Q9T071; by similarity)
- Brugia malayi (Filarial nematode worm): Bm4678, Hexokinase (A0A0K0JFP3; physiological direction left-to-right; experimental; PMID:18499511)
- Fusobacterium mortiferum: scrK, Fructokinase (Q09123; experimental; PMID:1533618)
- Homo sapiens (Human): HK1, Hexokinase-1 (P19367; physiological direction left-to-right; by similarity); GCK, Hexokinase-4 (P35557; physiological direction left-to-right; experimental; PMID:7742312); HK2, Hexokinase-2 (P52789; physiological direction left-to-right; by similarity); HK3, Hexokinase-3 (P52790; physiological direction left-to-right; by similarity)
- Klebsiella pneumoniae: scrK, Fructokinase (P26420; experimental; PMID:1809835)
- Kluyveromyces lactis (strain ATCC 8585 / CBS 2359 / DSM 70799 / NBRC 1267 / NRRL Y-1140 / WM37) (Yeast) (Candida sphaerica): RAG5, Hexokinase (P33284; physiological direction left-to-right; experimental; PMID:12882981)
- Oryza sativa subsp. japonica (Rice): FRK2, Fructokinase-2 (Q0J8G4); FRK1, Fructokinase-1 (Q0JGZ6; experimental; PMID:12475618); HXK8, Hexokinase-8 (Q1WM15; physiological direction left-to-right; curator inference; PMID:16552590); HXK7, Hexokinase-7 (Q1WM16; physiological direction left-to-right; curator inference; PMID:16552590); HXK3, Hexokinase-3 (Q2KNB4; physiological direction left-to-right; curator inference; PMID:16552590); HXK10, Hexokinase-10 (Q2KNB5; physiological direction left-to-right; curator inference; PMID:16552590); HXK9, Hexokinase-9 (Q2KNB7; physiological direction left-to-right; curator inference; PMID:16552590); HXK2, Hexokinase-2 (Q2KNB9; physiological direction left-to-right; curator inference; PMID:16552590); HXK5, Hexokinase-5 (Q5W676; physiological direction left-to-right; curator inference; PMID:16552590); HXK4, Hexokinase-4, chloroplastic (Q6Z398; physiological direction left-to-right; curator inference; PMID:16552590); HXK1, Hexokinase-1 (Q8LH82; physiological direction left-to-right; curator inference; PMID:16552590); HXK6, Hexokinase-6 (Q8LQ68; physiological direction left-to-right; curator inference; PMID:16552590)
- Rattus norvegicus (Rat): Hk1, Hexokinase-1 (P05708; physiological direction left-to-right; experimental; PMID:13211595, PMID:5871820); Gck, Hexokinase-4 (P17712; physiological direction left-to-right; experimental; PMID:6477520); Hk2, Hexokinase-2 (P27881; physiological direction left-to-right; experimental; PMID:5871820); Hk3, Hexokinase-3 (P27926; physiological direction left-to-right; experimental; PMID:5871820)
- Schizosaccharomyces pombe (strain 972 / ATCC 24843) (Fission yeast): hxk2, Hexokinase-2 (P50521; physiological direction left-to-right; experimental; PMID:9790975, PMID:8549830); hxk1, Hexokinase-1 (Q09756; physiological direction left-to-right; experimental; PMID:9790975, PMID:8549830)
- Solanum tuberosum (Potato): HXK1, Hexokinase-1 (O64390; physiological direction left-to-right; experimental; PMID:10482667); Fructokinase (P37829); HXK2, Hexokinase-2 (Q9SQ76; physiological direction left-to-right; curator inference; PMID:12090625)
- Aspergillus fumigatus (strain ATCC MYA-4609 / CBS 101355 / FGSC A1100 / Af293) (Neosartorya fumigata): hxkA, Hexokinase-1 (Q4U3Y2; physiological direction left-to-right; by similarity)
- Aspergillus nidulans (strain FGSC A4 / ATCC 38163 / CBS 112.46 / NRRL 194 / M139) (Emericella nidulans): hxkA, Hexokinase (P80581; physiological direction left-to-right; by similarity)
- Bacillus subtilis (strain 168): gmuE, Putative fructokinase (O05510)
- Bos taurus (Bovine): HK1, Hexokinase-1 (P27595; physiological direction left-to-right; by similarity)
- Candida albicans (strain SC5314 / ATCC MYA-2876) (Yeast): HXK2, Hexokinase-2 (P83776; physiological direction left-to-right; by similarity)
- Drosophila melanogaster (Fruit fly): Hex-T, Hexokinase-2 (Q9NFT7; physiological direction left-to-right; by similarity)
- Equus caballus (Horse): HK2, Hexokinase-2 (A2PYL6; physiological direction left-to-right; by similarity)
- Equus grevyi (Grevy's zebra): HK2, Hexokinase-2 (A2PYL8; physiological direction left-to-right; by similarity)
- Equus zebra (Mountain zebra): HK2, Hexokinase-2 (A2PYL7; physiological direction left-to-right; by similarity)
- Escherichia coli: cscK, Fructokinase (P40713)
- Escherichia coli (strain K12): mak, Fructokinase (P23917)
- Lactococcus lactis subsp. cremoris (Streptococcus cremoris): scrK, Fructokinase (P82371)
- Lactococcus lactis subsp. lactis (Streptococcus lactis): Fructokinase-1 (Q09124)
- Mus musculus (Mouse): Hk2, Hexokinase-2 (O08528; physiological direction left-to-right; by similarity); Hk1, Hexokinase-1 (P17710; physiological direction left-to-right; by similarity); Gck, Hexokinase-4 (P52792; physiological direction left-to-right; by similarity); Hk3, Hexokinase-3 (Q3TRM8; physiological direction left-to-right; by similarity)
- Nicotiana tabacum (Common tobacco): HXK2, Hexokinase-2, chloroplastic (Q6Q8A5; physiological direction left-to-right; curator inference; PMID:15670855); HXK1, Hexokinase-1 (Q9SEK2; physiological direction left-to-right; by similarity)
- Oryza sativa subsp. indica (Rice): FRK1, Fructokinase-1 (A2WXV8); FRK2, Fructokinase-2 (A2YQL4)
- Pediococcus pentosaceus: scrK, Fructokinase (P43468)
- Plasmodium falciparum: HK, Hexokinase (Q02155; physiological direction left-to-right; by similarity)
- Pongo abelii (Sumatran orangutan) (Pongo pygmaeus abelii): HK1, Hexokinase-1 (Q5RC71; physiological direction left-to-right; by similarity)
- Rhizobium leguminosarum bv. trifolii: frk, Fructokinase (P42720)
- Saccharomyces cerevisiae (strain ATCC 204508 / S288c) (Baker's yeast): HXK1, Hexokinase-1 (P04806; physiological direction left-to-right; curator inference; PMID:332086); HXK2, Hexokinase-2 (P04807; physiological direction left-to-right; curator inference; PMID:332086)
- Salmonella thompson: scrK, Fructokinase (P24261)
- Salmonella typhimurium: scrK, Fructokinase (P26984)
- Schistosoma mansoni (Blood fluke): Hexokinase (Q26609; physiological direction left-to-right; by similarity)
- Schwanniomyces occidentalis (Yeast) (Debaryomyces occidentalis): HXK, Hexokinase (P50506; physiological direction left-to-right; by similarity)
- Solanum habrochaites (Wild tomato) (Lycopersicon hirsutum): FRK2, Fructokinase-2 (Q7XJ81)
- Solanum lycopersicum (Tomato) (Lycopersicon esculentum): FRK2, Fructokinase-2 (Q42896)
- Spinacia oleracea (Spinach): HXK1, Hexokinase-1 (Q9SEK3; physiological direction left-to-right; by similarity)
- Streptococcus mutans serotype c (strain ATCC 700610 / UA159): scrK, Fructokinase (Q07211)
- Sus scrofa (Pig): HK2, Hexokinase-2 (Q1W674; physiological direction left-to-right; by similarity)
- Toxoplasma gondii: HXK, Hexokinase (Q969A8; physiological direction left-to-right; by similarity)
- Vibrio alginolyticus: scrK, Fructokinase (P22824)
- Zea mays (Maize): FRK2, Fructokinase-2 (Q6XZ78); FRK1, Fructokinase-1 (Q6XZ79)
- Zymomonas mobilis subsp. mobilis (strain ATCC 31821 / ZM4 / CP4): frk, Fructokinase (Q03417)

Literature: PMID:12090625, PMID:13211595, PMID:16552590, PMID:7742312, PMID:8549830, PMID:5871820
